Pathway figure: Behavioral and neurobiological mechanisms of pavlovian and instrumental extinction learning
Paper: Behavioral and neurobiological mechanisms of pavlovian and instrumental extinction learning. Mark E. Bouton, et al. Physiol Rev. 2021 Apr 1;101(2):611-681. PMC8428921, F8

Caption: A: parallel and partially segregated cortical-striatal thalamic-cortical circuits allow different forms of behavioral control during instrumental learning. Contextual control over instrumental behavior after extinction is embedded in a “selection” loop involving AcbSh. Reinstatement of extinguished instrumental behavior is embedded in an ‘invigoration’ loop involving AcbC. Separate loops involving dorsal striatum determine goal-directed action (dorsomedial striatum [DMS]) and habitual (dorsolateral striatum [DLS]) response control. AcbSh, nucleus accumbens shell; AcbC, nucleus accumbens core; IL, infralimbic cortex; LH, lateral hypothalamus; MD, mediodorsal thalamus; PL, prelimbic cortex; PO, posterior thalamus; PVT, paraventricular thalamus; SM, somatosensory cortex; SN, substantia nigra; VTA, ventral tegmental area. B: within the “selection loop,” AcbSh D1→LH projection mediates response inhibition in extinction (rose color), whereas AcbSh D1→VPm→LH/VTA mediates response restoration during renewal (green color). The VPm→VTA pathway emerges from VP parvalbumin (PV) neurons whereas the VP→LH pathway emerges from VP Gad1 neurons. The extinction and renewal pathways converge onto the same LH Gad1 neurons. These same selection circuits interface with hypothalamic and midbrain behavioral control columns to mediate the response-generative effects of nonreinforcement.
